EC 1.2.1.12: glyceraldehyde-3-phosphate dehydrogenase (phosphorylating) (BRENDA) (part 11 of 17)
Reaction: D-glyceraldehyde 3-phosphate + phosphate + NAD+ = 3-phospho-D-glyceroyl phosphate + NADH + H+

Protein in Staphylococcus aureus: gapA1 (Q6GIL8) (isoform GapA1) [Mukherjee 2008]; gapA1 (Q6GIL8) [Mukherjee 2010a, Mukherjee 2010b]
Natural substrates and products in Staphylococcus aureus: D-glyceraldehyde 3-phosphate + phosphate + NAD+ -> 3-phospho-D-glyceroyl phosphate + NADH [Mukherjee 2010a]
Substrates and products in Staphylococcus aureus: D-glyceraldehyde 3-phosphate + phosphate + NAD+ -> 3-phospho-D-glyceroyl phosphate + NADH [Mukherjee 2010b]
Cofactors in Staphylococcus aureus: NAD+ [Mukherjee 2010a, Mukherjee 2010b]
KM in Staphylococcus aureus: 0.31 mM for D-glyceraldehyde 3-phosphate (wild type enzyme, pH 8.7, 25°C) [Mukherjee 2010b]; 0.32 mM for D-glyceraldehyde 3-phosphate (mutant enzyme H178N, pH 8.7, 25°C) [Mukherjee 2010b]; 0.34 mM for D-glyceraldehyde 3-phosphate (mutant enzyme C151S, pH 8.7, 25°C) [Mukherjee 2010b]; 0.34 mM for D-glyceraldehyde 3-phosphate (mutant enzyme C151S/H178N, pH 8.7, 25°C) [Mukherjee 2010b]; 2.54 mM for phosphate (wild type enzyme, pH 8.7, 25°C) [Mukherjee 2010b]; 3.03 mM for phosphate (mutant enzyme H178N, pH 8.7, 25°C) [Mukherjee 2010b]; 3.09 mM for phosphate (mutant enzyme C151S, pH 8.7, 25°C) [Mukherjee 2010b]; 3.68 mM for phosphate (mutant enzyme C151S/H178N, pH 8.7, 25°C) [Mukherjee 2010b]; 312 mM for NAD+ (mutant enzyme C151S/H178N, pH 8.7, 25°C) [Mukherjee 2010b]; 316 mM for NAD+ (wild type enzyme, pH 8.7, 25°C) [Mukherjee 2010b]; 320 mM for NAD+ (mutant enzyme H178N, pH 8.7, 25°C) [Mukherjee 2010b]; 322 mM for NAD+ (mutant enzyme C151S, pH 8.7, 25°C) [Mukherjee 2010b]
kcat in Staphylococcus aureus: 0.002 s-1 for D-glyceraldehyde 3-phosphate (mutant enzyme C151S/H178N, pH 8.7, 25°C) [Mukherjee 2010b]; 0.05 s-1 for D-glyceraldehyde 3-phosphate (mutant enzyme H178N, pH 8.7, 25°C) [Mukherjee 2010b]; 0.09 s-1 for D-glyceraldehyde 3-phosphate (mutant enzyme C151S, pH 8.7, 25°C) [Mukherjee 2010b]; 70 s-1 for D-glyceraldehyde 3-phosphate (wild type enzyme, pH 8.7, 25°C) [Mukherjee 2010b]
Variants in Staphylococcus aureus: C151/H178N (the rate of the forward reaction is decreased by 47000 times compared to the wild type enzyme with similar affinity for the substrate and the coenzyme) [Mukherjee 2010b]; C151G (the mutant is completely inactive) [Mukherjee 2010b]; C151S (the mutant shows drastically reduced kcat values compared to the wild type enzyme) [Mukherjee 2010b]; H178N (the mutant shows no significant difference in the Km values of D-glyceraldehyde 3-phosphate, phosphate, and NAD+ compared to the wild type enzyme, however, the mutation results in the reduction of kcat of oxidative phosphorylation by 1400times) [Mukherjee 2010b]
Subunits in Staphylococcus aureus: x * 37600, calculated, x * 37500, SDS-PAGE [Mukherjee 2008]; homotetramer (x-ray crystallography) [Mukherjee 2010a, Mukherjee 2010b]
Molecular weight in Staphylococcus aureus: 37500 Da (x * 37600, calculated, x * 37500, SDS-PAGE) [Mukherjee 2008]; 37600 Da (x * 37600, calculated, x * 37500, SDS-PAGE) [Mukherjee 2008]
pH optimum in Staphylococcus aureus: 8.7 [Mukherjee 2010b]
Temperature optimum in Staphylococcus aureus: 25 °C [Mukherjee 2010b]
Crystal structure in Staphylococcus aureus: to 2.0 A resolution. Space group P21 [Mukherjee 2008]; hanging drop vapor diffusion method, using 0.1 M Tris-HCl pH 8.2, 28% (w/v) PEG 3350, at 25°C [Mukherjee 2010a]; wild type holo and apoenzymes and mutant enzymes C151S, C151G and C151S/H178N in complex with NAD+ and D-glyceraldehyde 3-phosphate, hanging drop vapor diffusion method, the wild-type holoenzyme and apoenzyme are crystallized from 0.1 M Tris-HCl, pH 8.5, and 20% (w/v) PEG 4000 at 4°C and from 0.1 M Tris-HCl, pH 8.2, and 32% (w/v) PEG 3350 at 25°C, respectively. Crystals of active-site mutants in complex with NAD+ (C151S, C151G, and C151S/H178N) grow at 25°C from 0.1 M Tris-HCl, pH 8.5, and 28% (w/v) PEG 4000, from 0.1 M Tris-HCl, pH 8.2, and 30% (w/v) PEG 4000, and from 0.1 M Tris-HCl, pH 8.5, and 30% (w/v) PEG 4000, respectively, while mutant H178N in complex with NAD+ crystallizes from 0.1 M Tris-HCl, pH 8.2, and 30% (w/v) PEG 4000 at 4°C [Mukherjee 2010b]
Cloning in Staphylococcus aureus: expressed in Escherichia coli M15 cells [Mukherjee 2010a]
Purification in Staphylococcus aureus: Ni-Sepharose column chromatography and Superdex 75 gel filtration [Mukherjee 2010a]
Names used in Staphylococcus aureus: GAP1 [Mukherjee 2010a]; glyceraldehyde-3-phosphate dehydrogenase 1 [Mukherjee 2010a]; GAPDH1 [Mukherjee 2010b]

Protein in Oryza sativa: GAPC1 (Q0J8A4) [Tien 2012]
Natural substrates and products in Oryza sativa: 3-phospho-D-glyceroyl phosphate + NADH + H+ <=> D-glyceraldehyde 3-phosphate + phosphate + NAD+ [Tien 2012]; D-glyceraldehyde 3-phosphate + phosphate + NAD+ <=> 3-phospho-D-glyceroyl phosphate + NADH + H+ [Tien 2012]; no activity with NADP+ [Tien 2012]
Cofactors in Oryza sativa: NAD+ [Tien 2012]
KM in Oryza sativa: 0.036 mM for 3-phospho-D-glyceroyl phosphate (wild type enzyme, in 80 mM triethanolamine, 3.3 mM L-cysteine HCl, 1.7 mM MgSO4, 0.5 mM EDTA, pH 7.6, at 25°C) [Tien 2012]; 0.049 mM for 3-phospho-D-glyceroyl phosphate (mutant enzyme F37L, in 80 mM triethanolamine, 3.3 mM L-cysteine HCl, 1.7 mM MgSO4, 0.5 mM EDTA, pH 7.6, at 25°C) [Tien 2012]; 0.051 mM for 3-phospho-D-glyceroyl phosphate (mutant enzyme F37G, in 80 mM triethanolamine, 3.3 mM L-cysteine HCl, 1.7 mM MgSO4, 0.5 mM EDTA, pH 7.6, at 25°C) [Tien 2012]; 0.053 mM for 3-phospho-D-glyceroyl phosphate (mutant enzyme F37T, in 80 mM triethanolamine, 3.3 mM L-cysteine HCl, 1.7 mM MgSO4, 0.5 mM EDTA, pH 7.6, at 25°C) [Tien 2012]; 0.059 mM for NAD+ (wild type enzyme, in 50 mM triethanolamine, 50 mM Na2HPO4, 0.2 mM EDTA, at pH 8.8 and 25°C) [Tien 2012]; 0.061 mM for NADH (wild type enzyme, in 80 mM triethanolamine, 3.3 mM L-cysteine HCl, 1.7 mM MgSO4, 0.5 mM EDTA, pH 7.6, at 25°C) [Tien 2012]; 0.111 mM for D-glyceraldehyde 3-phosphate (wild type enzyme, in 50 mM triethanolamine, 50 mM Na2HPO4, 0.2 mM EDTA, at pH 8.8 and 25°C) [Tien 2012]; 0.149 mM for D-glyceraldehyde 3-phosphate (mutant enzyme F37L, in 50 mM triethanolamine, 50 mM Na2HPO4, 0.2 mM EDTA, at pH 8.8 and 25°C) [Tien 2012]; 0.156 mM for D-glyceraldehyde 3-phosphate (mutant enzyme F37G, in 50 mM triethanolamine, 50 mM Na2HPO4, 0.2 mM EDTA, at pH 8.8 and 25°C) [Tien 2012]; 0.161 mM for D-glyceraldehyde 3-phosphate (mutant enzyme F37T, in 50 mM triethanolamine, 50 mM Na2HPO4, 0.2 mM EDTA, at pH 8.8 and 25°C) [Tien 2012]; 0.362 mM for NAD+ (mutant enzyme F37G, in 50 mM triethanolamine, 50 mM Na2HPO4, 0.2 mM EDTA, at pH 8.8 and 25°C) [Tien 2012]; 0.367 mM for NADH (mutant enzyme F37G, in 80 mM triethanolamine, 3.3 mM L-cysteine HCl, 1.7 mM MgSO4, 0.5 mM EDTA, pH 7.6, at 25°C) [Tien 2012]; 0.403 mM for NADH (mutant enzyme F37T, in 80 mM triethanolamine, 3.3 mM L-cysteine HCl, 1.7 mM MgSO4, 0.5 mM EDTA, pH 7.6, at 25°C) [Tien 2012]; 0.417 mM for NAD+ (mutant enzyme F37T, in 50 mM triethanolamine, 50 mM Na2HPO4, 0.2 mM EDTA, at pH 8.8 and 25°C) [Tien 2012]; 0.527 mM for NAD+ (mutant enzyme F37L, in 50 mM triethanolamine, 50 mM Na2HPO4, 0.2 mM EDTA, at pH 8.8 and 25°C) [Tien 2012]; 0.537 mM for NADH (mutant enzyme F37L, in 80 mM triethanolamine, 3.3 mM L-cysteine HCl, 1.7 mM MgSO4, 0.5 mM EDTA, pH 7.6, at 25°C) [Tien 2012]
kcat in Oryza sativa: 0.06 s-1 for 3-phospho-D-glyceroyl phosphate (mutant enzyme F37L, in 80 mM triethanolamine, 3.3 mM L-cysteine HCl, 1.7 mM MgSO4, 0.5 mM EDTA, pH 7.6, at 25°C) [Tien 2012]; 0.08 s-1 for 3-phospho-D-glyceroyl phosphate (mutant enzyme F37T, in 80 mM triethanolamine, 3.3 mM L-cysteine HCl, 1.7 mM MgSO4, 0.5 mM EDTA, pH 7.6, at 25°C) [Tien 2012]; 0.09 s-1 for D-glyceraldehyde 3-phosphate (mutant enzyme F37L, in 50 mM triethanolamine, 50 mM Na2HPO4, 0.2 mM EDTA, at pH 8.8 and 25°C) [Tien 2012]; 0.13 s-1 for D-glyceraldehyde 3-phosphate (mutant enzyme F37T, in 50 mM triethanolamine, 50 mM Na2HPO4, 0.2 mM EDTA, at pH 8.8 and 25°C) [Tien 2012]; 0.14 s-1 for 3-phospho-D-glyceroyl phosphate (mutant enzyme F37G, in 80 mM triethanolamine, 3.3 mM L-cysteine HCl, 1.7 mM MgSO4, 0.5 mM EDTA, pH 7.6, at 25°C) [Tien 2012]; 0.24 s-1 for D-glyceraldehyde 3-phosphate (mutant enzyme F37G, in 50 mM triethanolamine, 50 mM Na2HPO4, 0.2 mM EDTA, at pH 8.8 and 25°C) [Tien 2012]; 73.56 s-1 for 3-phospho-D-glyceroyl phosphate (wild type enzyme, in 80 mM triethanolamine, 3.3 mM L-cysteine HCl, 1.7 mM MgSO4, 0.5 mM EDTA, pH 7.6, at 25°C) [Tien 2012]; 122.2 s-1 for D-glyceraldehyde 3-phosphate (wild type enzyme, in 50 mM triethanolamine, 50 mM Na2HPO4, 0.2 mM EDTA, at pH 8.8 and 25°C) [Tien 2012]
Variants in Oryza sativa: F37G (the mutant shows strongly reduced kcat values compared to the wild type enzyme) [Tien 2012]; F37L (the mutant shows strongly reduced kcat values compared to the wild type enzyme) [Tien 2012]; F37T (the mutant shows strongly reduced kcat values compared to the wild type enzyme) [Tien 2012]
Subunits in Oryza sativa: homotetramer (4 * 37000, SDS-PAGE) [Tien 2012]
Molecular weight in Oryza sativa: 37000 Da (4 * 37000, SDS-PAGE) [Tien 2012]
Crystal structure in Oryza sativa: in complex with NAD+ and sulfate, using ammonium sulfate (50 mM) and Bis-Tris (50 mM, pH 6.1). Native enzyme, hanging drop vapor diffusion method, using 16% PEG3350 (w/v) and citric acid (0.1 M, pH 4.1) [Tien 2012]
Cloning in Oryza sativa: expressed in Escherichia coli JM109 cells [Tien 2012]
Names used in Oryza sativa: GAPDH [Tien 2012]

Protein in Entamoeba histolytica: Q27646 (fragment) [Singh 2008, Alvarez 2007]; studied in [Kundu 2007]
Substrates and products in Entamoeba histolytica: D-glyceraldehyde 3-phosphate + phosphate + NAD+ <=> 3-phospho-D-glyceroyl phosphate + NADH + H+ [Singh 2008]; D-glyceraldehyde 3-phosphate + phosphate + NAD+ -> 3-phospho-D-glyceroyl phosphate + NADH + H+ [Alvarez 2007, Kundu 2007]
Cofactors in Entamoeba histolytica: NAD+ [Singh 2008, Alvarez 2007, Kundu 2007]
Activators (+) in Entamoeba histolytica: NAD+ (highest activity in the presence of 0.2 mM NAD+ at 30°C) [Alvarez 2007]
Inhibitors (-) in Entamoeba histolytica: 3',4',5',5,7-pentamethoxyflavone [Singh 2008]; 3',4'-methylenedioxy-5,6,7-trimethoxyflavone [Singh 2008]; 3-(1,3-benzodioxol-5-yl)-2-oxo-2H-chromen-6-ylacetate [Singh 2008]; 3-(1,3-benzodioxol-5-yl)-2-oxo-2H-chromen-7-ylacetate [Singh 2008]; 3-(1,3-benzodioxol-5-yl)-2-oxo-2H-chromen-8-ylacetate [Singh 2008]; 3-(1,3-benzodioxol-5-yl)-2H-chromen-2-one [Singh 2008]; 3-(1,3-benzodioxol-5-yl)-6-hydroxy-2H-chromen-2-one [Singh 2008]; 3-(1,3-benzodioxol-5-yl)-6-nitro-2H-chromen-2-one [Singh 2008]; 3-(1,3-benzodioxol-5-yl)-6-[[(1E)-1H-indol-3-ylmethylene]amino]-2H-chromen-2-one [Singh 2008]; 3-(1,3-benzodioxol-5-yl)-6-[[(1E)-1H-pyrrol-2-ylmethylene]amino]-2H-chromen-2-one [Singh 2008]; 3-(1,3-benzodioxol-5-yl)-6-[[(1E)-2-furylmethylene]amino]-2H-chromen-2-one [Singh 2008]; 3-(1,3-benzodioxol-5-yl)-6-[[(1E)-pyridin-2-ylmethylene]amino]-2H-chromen-2-one [Singh 2008]; 3-(1,3-benzodioxol-5-yl)-6-[[(1E)-thien-2-ylmethylene]amino]-2H-chromen-2-one [Singh 2008]; 3-(1,3-benzodioxol-5-yl)-7-hydroxy-2H-chromen-2-one [Singh 2008]; 3-(1,3-benzodioxol-5-yl)-8-hydroxy-2H-chromen-2-one [Singh 2008]; 6-amino-3-(1,3-benzodioxol-5-yl)-2H-chromen-2-one [Singh 2008]; chalepin [Singh 2008]; chalepin (natural inhibitor of GAPDH) [Kundu 2007]
Specific activity in Entamoeba histolytica: 0.1767 µmol/min/mg (crude extract, at 30 °C) [Alvarez 2007]
Localisation in Entamoeba histolytica: cytosol [Alvarez 2007]
Source tissue in Entamoeba histolytica: trophozoite [Alvarez 2007]
Post-translational modification in Entamoeba histolytica: ribosylation (mono-ADP-ribosylation does not affect GADPH activity) [Alvarez 2007]
Subunits in Entamoeba histolytica: homotetramer [Singh 2008]; dimer (x-ray crystallography) [Kundu 2007]
Molecular weight in Entamoeba histolytica: 37000 Da (ADP-ribosylated enzyme subunit, SDS-PAGE) [Alvarez 2007]
pI in Entamoeba histolytica: 6.4 (isoelectric focusing) [Alvarez 2007]
Crystal structure in Entamoeba histolytica: GADPH in complex wit NAD+, computational modelling [Kundu 2007]
Names used in Entamoeba histolytica: GAPDH [Singh 2008, Alvarez 2007, Kundu 2007]; glyceraldehyde-3 phosphate dehydrogenase [Singh 2008]

Protein in Solanum tuberosum: Q8LK04 [Hajirezaei 2006]
Specific activity in Solanum tuberosum: 0.01 µmol/min/mg (transgenic line 7, source leaves) [Hajirezaei 2006]; 0.025 µmol/min/mg (transgenic line 56, source leaves) [Hajirezaei 2006]; 0.035 µmol/min/mg (wild-type, untransformed control, source leaves) [Hajirezaei 2006]; 0.042 µmol/min/mg (transgenic line 97, source leaves) [Hajirezaei 2006]; 0.1 µmol/min/mg (transgenic line 7, growing tubers) [Hajirezaei 2006]; 0.1 µmol/min/mg (transgenic line 97, growing tubers) [Hajirezaei 2006]; 0.18 µmol/min/mg (transgenic line 7, sink leaves) [Hajirezaei 2006]; 0.2 µmol/min/mg (transgenic line 56, stolons) [Hajirezaei 2006]; 0.2 µmol/min/mg (transgenic line 7, stolons) [Hajirezaei 2006]; 0.2 µmol/min/mg (transgenic line 97, sink leaves) [Hajirezaei 2006]; 0.2 µmol/min/mg (transgenic line 97, stolons) [Hajirezaei 2006]; 0.25 µmol/min/mg (transgenic line 97, roots) [Hajirezaei 2006]; 0.3 µmol/min/mg (transgenic line 56, growing tubers) [Hajirezaei 2006]; 0.3 µmol/min/mg (transgenic line 7, roots) [Hajirezaei 2006]; 0.35 µmol/min/mg (transgenic line 56, sink leaves) [Hajirezaei 2006]; 0.5 µmol/min/mg (transgenic line 56, roots) [Hajirezaei 2006]; 0.75 µmol/min/mg (transgenic line 7, stem) [Hajirezaei 2006]; 0.9 µmol/min/mg (wild-type, untransformed control, growing tubers) [Hajirezaei 2006]; 1.1 µmol/min/mg (wild-type, untransformed control, roots) [Hajirezaei 2006]; 1.2 µmol/min/mg (wild-type, untransformed control, sink leaves) [Hajirezaei 2006]; 1.5 µmol/min/mg (transgenic line 56, stem) [Hajirezaei 2006]; 1.5 µmol/min/mg (transgenic line 97, stem) [Hajirezaei 2006]; 1.75 µmol/min/mg (wild-type, untransformed control, stem) [Hajirezaei 2006]; 1.8 µmol/min/mg (wild-type, untransformed control, stolons) [Hajirezaei 2006]
Localisation in Solanum tuberosum: cytosol [Hajirezaei 2006]
Source tissue in Solanum tuberosum: leaf [Hajirezaei 2006]; tuber [Hajirezaei 2006]
pH optimum in Solanum tuberosum: 7.5 (activity assay) [Hajirezaei 2006]
Cloning in Solanum tuberosum: a 1200 bp fragment of the phosphorylating GAPC encoding cDNA is cloned in the antisense orientation under control of the CaMV 35S promoter into the plasmid pBinAR for transformation of Agrobacterium tumefaciens [Hajirezaei 2006]
Names used in Solanum tuberosum: cytosolic phosphorylating glyceraldehyde-3-phosphate dehydrogenase [Hajirezaei 2006]; GAPC [Hajirezaei 2006]; GAPDH [Hajirezaei 2006]; glyceraldehyde-3-phosphate dehydrogenase [Hajirezaei 2006]

Protein in Camelus dromedarius: studied in [Fourrat 2007a]
Substrates and products in Camelus dromedarius: D-glyceraldehyde 3-phosphate + phosphate + NAD+ -> 3-phospho-D-glyceroyl phosphate + NADH + H+ [Fourrat 2007a]
Cofactors in Camelus dromedarius: NAD+ (dependent) [Fourrat 2007a]
Inhibitors (-) in Camelus dromedarius: Cd2+ (strong inhibition) [Fourrat 2007a]; Cu2+ [Fourrat 2007a]; Hg2+ (strong inhibition) [Fourrat 2007a]; K+ [Fourrat 2007a]; Mn2+ [Fourrat 2007a]; Zn2+ [Fourrat 2007a]
IC50 in Camelus dromedarius: 4.6 mM for Cd2+ (at 25°C) [Fourrat 2007a]; 6.2 mM for Hg2+ (at 25°C) [Fourrat 2007a]; 14.2 mM for Zn2+ (at 25°C) [Fourrat 2007a]; 22.7 mM for Cu2+ (at 25°C) [Fourrat 2007a]; 25.8 mM for Mn2+ (at 25°C) [Fourrat 2007a]; 34.6 mM for K+ (at 25°C) [Fourrat 2007a]
KM in Camelus dromedarius: 0.025 mM for NAD+ (in 50 mM tricine-NaOH buffer (pH 8.5) with 10 mM sodium arsenate, at 25°C) [Fourrat 2007a]; 0.21 mM for D-glyceraldehyde 3-phosphate (in 50 mM tricine-NaOH buffer (pH 8.5) with 10 mM sodium arsenate, at 25°C) [Fourrat 2007a]
Specific activity in Camelus dromedarius: 1.68 µmol/min/mg (crude extract, at 25°C) [Fourrat 2007a]; 45.1 µmol/min/mg (after 26.8fold purification, at 25°C) [Fourrat 2007a]
Localisation in Camelus dromedarius: cytosol [Fourrat 2007a]
Source tissue in Camelus dromedarius: skeletal muscle [Fourrat 2007a]
Subunits in Camelus dromedarius: homotetramer (4 * 37000, SDS-PAGE) [Fourrat 2007a]; homotetramer (4 * 36500, non-denaturing PAGE) [Fourrat 2007a]
Molecular weight in Camelus dromedarius: 36500 Da (4 * 36500, non-denaturing PAGE) [Fourrat 2007a]; 37000 Da (SDS-PAGE) [Fourrat 2007a]; 146000 Da (non-denaturing PAGE) [Fourrat 2007a]
pH optimum in Camelus dromedarius: 7.8 [Fourrat 2007a]
pH range in Camelus dromedarius: 7-8.5 [Fourrat 2007a]
Temperature optimum in Camelus dromedarius: 28-32 °C [Fourrat 2007a]
pI in Camelus dromedarius: 7.2 (isoelectric focusing) [Fourrat 2007a]
Thermal stability in Camelus dromedarius: 15-70 °C (pre-incubation for 10 min at temperatures varying between 20 and 32°C does not irreversibly affect the enzyme activity, thermal inactivation occurs above 35°C and results in total activity loss at 70°C) [Fourrat 2007a]
Purification in Camelus dromedarius: ammonium sulfate fractionation and Blue Sepharose column chromatography [Fourrat 2007a]
Names used in Camelus dromedarius: GAPDH [Fourrat 2007a]

Protein in Oryza sativa Japonica Group: GAPC1 (Q0J8A4) [Tien 2012]
Substrates and products in Oryza sativa Japonica Group: 3-phospho-D-glyceroyl phosphate + NADH <=> D-glyceraldehyde 3-phosphate + phosphate + NAD+ [Tien 2012]; D-glyceraldehyde 3-phosphate + phosphate + NAD+ <=> 3-phospho-D-glyceroyl phosphate + NADH [Tien 2012]
Cofactors in Oryza sativa Japonica Group: no activity with NADP+ or NADPH [Tien 2012]
KM in Oryza sativa Japonica Group: 0.036 mM for 3-phospho-D-glyceroyl phosphate (wild-type, pH 8.8, 25°C) [Tien 2012]; 0.049 mM for 3-phospho-D-glyceroyl phosphate (mutant F36L, pH 8.8, 25°C) [Tien 2012]; 0.051 mM for 3-phospho-D-glyceroyl phosphate (mutant F36G, pH 8.8, 25°C) [Tien 2012]; 0.053 mM for 3-phospho-D-glyceroyl phosphate (mutant F36T, pH 8.8, 25°C) [Tien 2012]; 0.059 mM for NAD+ (wild-type, pH 8.8, 25°C) [Tien 2012]; 0.061 mM for NADH (wild-type, pH 8.8, 25°C) [Tien 2012]; 0.111 mM for D-glyceraldehyde 3-phosphate (wild-type, pH 8.8, 25°C) [Tien 2012]; 0.149 mM for D-glyceraldehyde 3-phosphate (mutant F36L, pH 8.8, 25°C) [Tien 2012]; 0.156 mM for D-glyceraldehyde 3-phosphate (mutant F36G, pH 8.8, 25°C) [Tien 2012]; 0.161 mM for D-glyceraldehyde 3-phosphate (mutant F36T, pH 8.8, 25°C) [Tien 2012]; 0.362 mM for NAD+ (mutant F36G, pH 8.8, 25°C) [Tien 2012]; 0.367 mM for NADH (mutant F36G, pH 8.8, 25°C) [Tien 2012]; 0.403 mM for NADH (mutant F36T, pH 8.8, 25°C) [Tien 2012]; 0.417 mM for NAD+ (mutant F36T, pH 8.8, 25°C) [Tien 2012]; 0.527 mM for NAD+ (mutant F36L, pH 8.8, 25°C) [Tien 2012]; 0.537 mM for NADH (mutant F36L, pH 8.8, 25°C) [Tien 2012]
kcat in Oryza sativa Japonica Group: 0.06 s-1 for NADH (mutant F36L, pH 8.8, 25°C) [Tien 2012]; 0.08 s-1 for NADH (mutant F36T, pH 8.8, 25°C) [Tien 2012]; 0.09 s-1 for NAD+ (mutant F36L, pH 8.8, 25°C) [Tien 2012]; 0.13 s-1 for NAD+ (mutant F36T, pH 8.8, 25°C) [Tien 2012]; 0.14 s-1 for NADH (mutant F36G, pH 8.8, 25°C) [Tien 2012]; 0.24 s-1 for NAD+ (mutant F36G, pH 8.8, 25°C) [Tien 2012]; 73.6 s-1 for NADH (wild-type, pH 8.8, 25°C) [Tien 2012]; 122 s-1 for NAD+ (wild-type, pH 8.8, 25°C) [Tien 2012]
Localisation in Oryza sativa Japonica Group: cytosol [Tien 2012]
Variants in Oryza sativa Japonica Group: F37G (substitution of residue F37 with Gly, Thr or Leu leads to 6- to 9fold increase in Km value for cofactor NAD+ or NADG, with only slight increase for substrates D- glyceraldehyde 3-phosphate or 3-phospho-D-glyceroyl phosphate) [Tien 2012]; F37L (substitution of residue F37 with Gly, Thr or Leu leads to 6- to 9fold increase in Km value for cofactor NAD+ or NADG, with only slight increase for substrates D-glyceraldehyde 3-phosphate or 3-phospho-D-glyceroyl phosphate) [Tien 2012]; F37T (substitution of residue F37 with Gly, Thr or Leu leads to 6- to 9fold increase in Km value for cofactor NAD+ or NADG, with only slight increase for substrates D-glyceraldehyde 3-phosphate or 3-phospho-D-glyceroyl phosphate) [Tien 2012]
Crystal structure in Oryza sativa Japonica Group: structures of NAD-free, NAD-bound and sulfate-soaked forms, to 2.3, 1.86 and 3.77 A resolution, respectively. Residue Phe37 forms a bottleneck to improve NAD-binding and also combines with Pro193 and Asp35 as key conserved residues for NAD-specificity. The binding of NAD alters the side-chain conformation of Phe37 with a 90° rotation related to the adenine moiety of NAD, concomitant with clamping the active site about 0.6 A from the open to closed form, producing an increased affinity specific for NAD [Tien 2012]

Protein in Triticum aestivum: A0A1B1V4Q3 (cv. Baguette 11) [Piattoni 2017]
Natural substrates and products in Triticum aestivum: D-glyceraldehyde 3-phosphate + phosphate + NAD+ -> 3-phospho-D-glyceroyl phosphate + NADH + H+ [Piattoni 2017]
Cofactors in Triticum aestivum: NAD+ [Piattoni 2017]
KM in Triticum aestivum: 0.064 mM for D-glyceraldehyde 3-phosphate (pH 8.5, 30°C, recombinant wild-type enzyme) [Piattoni 2017]; 0.074 mM for D-glyceraldehyde 3-phosphate (pH 8.5, 30°C, recombinant mutant S66A) [Piattoni 2017]; 0.08 mM for D-glyceraldehyde 3-phosphate (pH 8.5, 30°C, recombinant mutant S205D) [Piattoni 2017]; 0.098 mM for D-glyceraldehyde 3-phosphate (pH 8.5, 30°C, recombinant mutant S205A) [Piattoni 2017]; 0.122 mM for NAD+ (pH 8.5, 30°C, recombinant mutant S205A) [Piattoni 2017]; 0.122 mM for NAD+ (pH 8.5, 30°C, recombinant mutant S66A) [Piattoni 2017]; 0.126 mM for NAD+ (pH 8.5, 30°C, recombinant wild-type enzyme) [Piattoni 2017]; 0.13 mM for NAD+ (pH 8.5, 30°C, recombinant mutant S205D) [Piattoni 2017]; 0.188 mM for D-glyceraldehyde 3-phosphate (pH 8.5, 30°C, recombinant mutant S124A) [Piattoni 2017]; 0.299 mM for NAD+ (pH 8.5, 30°C, recombinant mutant S124A) [Piattoni 2017]
Function in Triticum aestivum: physiological function (cytosolic glyceraldehyde-3-phosphate dehydrogenase (NAD-GAPDH) is involved in a critical energetic step of glycolysis and also has many important functions besides its enzymatic activity. NAD-GAPDH enzyme catalyzes the phosphorylating-coupled oxidation of glyceraldehyde 3-phosphate. Its catalytic role in glycolysis is based on a highly reactive catalytic cysteine that is often target of oxidative modifications that blocks its enzymatic activity and in turns trigger other moonlighting non-glycolytic roles. NAD-GAPDH is phosphorylated in vivo, the enzyme depicts different activity, abundance and phosphorylation profiles during development of seeds that mainly accumulate starch (wheat). NAD-GAPDH activity gradually increases along wheat seed development, but protein levels and phosphorylation status exhibit only slight changes) [Piattoni 2017]
Localisation in Triticum aestivum: cytosol [Piattoni 2017]
Source tissue in Triticum aestivum: leaf [Piattoni 2017]; seed (NAD-GAPDH activity gradually increases along wheat seed development, but protein levels and phosphorylation status exhibit only slight changes) [Piattoni 2017]
Post-translational modification in Triticum aestivum: phosphoprotein (cytosolic glyceraldehyde-3-phosphate dehydrogenase is phosphorylated in vivo during seed development. NAD-GAPDH is phosphorylated in vitro at Ser205 by a SNF1-related protein kinase 1 (SnRK1) from wheat heterotrophic (but not from photosynthetic) tissues. The S205D mutant enzyme (mimicking the phosphorylated form) exhibits a significant decrease in activity but similar affinity toward substrates. In vitro phosphorylation assays with different plant protein kinases (WPK4, SOS2, GSK3, MAPK, CKII, Tsl, and CDPK), overview. Phosphorylation assays with wheat seed extract show that S66A and S124A NAD-GAPDH mutants are phosphorylated in a similar way like the wild-type enzyme, but the S205A mutant is recalcitrant to phosphorylation in any of the conditions assayed) [Piattoni 2017]
Variants in Triticum aestivum: S124A (site-directed mutagenesis, the mutant is phosphorylated in a similar way like the wild-type enzyme, but shows highly reduced activity) [Piattoni 2017]; S205A (site-directed mutagenesis, the mutant is poorly or not phosphorylated, the mutant shows similar affinity for both substrates but near half of the Vmax compared to wild-type) [Piattoni 2017]; S205D (site-directed mutagenesis, the mutant enzyme (mimicking the phosphorylated form) exhibits a sstrong decrease in activity but similar affinity toward substrates compared to wild-type. The catalytic efficiency is 330 and 410fold lower with NAD+ and Ga3P, respectively) [Piattoni 2017]; S66A (site-directed mutagenesis, the mutant is phosphorylated in a similar way like the wild-type enzyme, the mutant shows similar affinity for both substrates but near half of the Vmax compared to wild-type) [Piattoni 2017]
Subunits in Triticum aestivum: homotetramer (4 * 37000, SDS-PAGE) [Piattoni 2017]
pH optimum in Triticum aestivum: 8.5 (assay at) [Piattoni 2017]
Temperature optimum in Triticum aestivum: 30 °C (assay at) [Piattoni 2017]
Cloning in Triticum aestivum: recombinant expression of His-tagged enzyme in Escherichia coli strain BL21 Codon PlusR (DE3) RIL [Piattoni 2017]
Purification in Triticum aestivum: recombinant His-tagged enzyme from Escherichia coli strain BL21 Codon PlusR (DE3) RIL by nickel affinity chromatography [Piattoni 2017]
Names used in Triticum aestivum: GapC1 [Piattoni 2017]; glyceraldehyde-3-phosphate dehydrogenase [Piattoni 2017]; NAD-GAPDH [Piattoni 2017]; TaeNAD-GAPDH [Piattoni 2017]; TagapC [Piattoni 2017]

Protein in Ictidomys tridecemlineatus: studied in [Bell 2014]
Natural substrates and products in Ictidomys tridecemlineatus: D-glyceraldehyde 3-phosphate + phosphate + NAD+ <=> 3-phospho-D-glyceroyl phosphate + NADH + H+ [Bell 2014]
Substrates and products in Ictidomys tridecemlineatus: 3-phospho-D-glyceroyl phosphate + NADH + H+ <=> D-glyceraldehyde 3-phosphate + phosphate + NAD+ [Bell 2014]
Cofactors in Ictidomys tridecemlineatus: NAD+ [Bell 2014]
Inhibitors (-) in Ictidomys tridecemlineatus: stable suppression of GAPDH (possibly by some reversible posttranslational modification) during ground squirrel torpor, which likely contributes to the overall reduction in carbohydrate metabolism when these animals switch to lipid fuels during dormancy. Action of commercial alkaline phosphatase causes a 50% increase in euthermic GAPDH activity, activities of protein kinase C, AMP-dependent protein kinase, or calcium-calmodulin protein kinase lead to about 80% decreases in euthermic GAPDH activity [Bell 2014]
KM in Ictidomys tridecemlineatus: kinetic analysis and thermodynamics of purified euthermic and torpid enzyme [Bell 2014]; 0.22 mM for 3-phospho-D-glyceroyl phosphate (pH 8.0, 5°C, euthermic) [Bell 2014]; 0.24 mM for 3-phospho-D-glyceroyl phosphate (pH 8.0, 36°C, long torpor) [Bell 2014]; 0.24 mM for 3-phospho-D-glyceroyl phosphate (pH 8.0, 5°C, euthermic) [Bell 2014]; 0.28 mM for 3-phospho-D-glyceroyl phosphate (pH 8.0, 36°C, long torpor) [Bell 2014]; 0.45 mM for D-glyceraldehyde 3-phosphate (pH 8.0, 5°C, euthermic) [Bell 2014]; 0.47 mM for NAD+ (pH 8.0, 36°C, long torpor) [Bell 2014]; 0.5 mM for NAD+ (pH 8.0, 36°C, long torpor) [Bell 2014]; 0.52 mM for D-glyceraldehyde 3-phosphate (pH 8.0, 5°C, euthermic) [Bell 2014]; 1.3 mM for NAD+ (pH 8.0, 5°C, euthermic) [Bell 2014]; 1.4 mM for D-glyceraldehyde 3-phosphate (pH 8.0, 36°C, long torpor) [Bell 2014]; 1.5 mM for D-glyceraldehyde 3-phosphate (pH 8.0, 36°C, long torpor) [Bell 2014]
Specific activity in Ictidomys tridecemlineatus: 146 µmol/min/mg (purified enzyme, pH 8.0, 25°C) [Bell 2014]
Function in Ictidomys tridecemlineatus: physiological function (diverse functions of GAPDH, including roles in membrane trafficking, apoptosis, and autophagy in addition to GAPDH's canonical role within the glycolytic and gluconeogenic pathways. In this capacity it converts D-glyceraldehyde-3-phosphate and NAD+ to 1,3-bisphosphoglycerate and NADH in the glycolytic pathway, or the reverse reaction in the gluconeogenic pathway. GAPDH plays a central role in carbohydrate metabolismin ground squirrels, which typically shift to non-carbohydrate fuels during winter hibernation, stable suppression of GAPDH (possibly by some reversible posttranslational modification) during ground squirrel torpor, which likely contributes to the overall reduction in carbohydrate metabolism when these animals switch to lipid fuels during dormancy. GAPDH regulation by reversible phosphorylation) [Bell 2014]
Source tissue in Ictidomys tridecemlineatus: skeletal muscle [Bell 2014]
Post-translational modification in Ictidomys tridecemlineatus: acetylation [Bell 2014]; alkylation (methylation on residues Lys213 and Asp242, site specific alterations in methylation sites suggests that the stable changes observed in kinetic and structural GAPDH properties may be due to posttranslational modification of this enzyme during torpor) [Bell 2014]; phosphoprotein (posttranslational phosphorylation on tyrosine residues, global reduction in GAPDH tyrosine phosphorylation during torpor that the stable changes observed in kinetic and structural GAPDH properties may be due to posttranslational modification of this enzyme during torpor. GAPDH regulation by reversible phosphorylation, action of commercial alkaline phosphatase causes a 50% increase in euthermic GAPDH activity, activities of protein kinase C, AMP-dependent protein kinase, or calcium-calmodulin protein kinase lead to about 80% decreases in euthermic GAPDH activity) [Bell 2014]
Subunits in Ictidomys tridecemlineatus: homotetramer (4 * 37000, about) [Bell 2014]; peptide mapping, mass spectrometry, overview [Bell 2014]
pH optimum in Ictidomys tridecemlineatus: 8 (both reaction directions) [Bell 2014]
Temperature optimum in Ictidomys tridecemlineatus: 5-36 °C (assay at) [Bell 2014]
Thermal stability in Ictidomys tridecemlineatus: 34-55 °C (long topor GAPDH is significantly less susceptible to thermal denaturation as compared to euthermic GAPDH, with 45°C or 55°C being required to cause a significant decrease in long topor GAPDH enzyme activity as compared to 35-45°C for euthermic GAPDH. Long topor GAPDH displays a significantly higher thermal melting point of 56.1°C as compared to the euthermic GAPDH Tm of 54.7°C) [Bell 2014]
Purification in Ictidomys tridecemlineatus: native enzyme 430fold by affinity and hydrophobic interaction chromatography [Bell 2014]
Names used in Ictidomys tridecemlineatus: GAPDH [Bell 2014]; glyceraldehyde-3-phosphate dehydrogenase [Bell 2014]

References:
[Hajirezaei 2006] Hajirezaei, M.R.; Biemelt, S.; Peisker, M.; Lytovchenko, A.; Fernie, A.R.; Sonnewald, U. The influence of cytosolic phosphorylating glyceraldehyde 3-phosphate dehydrogenase (GAPC) on potato tuber metabolism (2006), J. Exp. Bot., 57, 2363-2377.
[Fourrat 2007a] Fourrat, L.; Iddar, A.; Soukri, A. Purification and characterization of cytosolic glyceraldehyde-3-phosphate dehydrogenase from the dromedary camel (2007), Acta Biochim. Biophys. Sin. (Shanghai), 39, 148-154.
[Singh 2008] Singh, S.; Malik, B.K.; Sharma, D.K. Molecular modeling and docking analysis of Entamoeba histolytica glyceraldehyde-3 phosphate dehydrogenase, a potential target enzyme for anti-protozoal drug development (2008), Chem. Biol. Drug Des., 71, 554-562.
[Alvarez 2007] Alvarez, A.H.; Martinez-Cadena, G.; Silva, M.E.; Saavedra, E.; Avila, E.E. Entamoeba histolytica: ADP-ribosylation of secreted glyceraldehyde-3-phosphate dehydrogenase (2007), Exp. Parasitol., 117, 349-356.
[Kundu 2007] Kundu, S.; Roy, D. Computational study of glyceraldehyde-3-phosphate dehydrogenase of Entamoeba histolytica: implications for structure-based drug design (2007), J. Biomol. Struct. Dyn., 25, 25-33.
[Mukherjee 2008] Mukherjee, S.; Dutta, D.; Saha, B.; Das, A.K. Expression, purification, crystallization and preliminary X-ray diffraction studies of glyceraldehyde-3-phosphate dehydrogenase 1 from methicillin-resistant Staphylococcus aureus (MRSA252) (2008), Acta Crystallogr. Sect. F, 64, 929-932.
[Mukherjee 2010a] Mukherjee, S.; Saha, B.; Dutta, D.; Das, A. Purification, crystallization and preliminary X-ray analysis of apo glyceraldehyde-3-phosphate dehydrogenase 1 (GAP1) from methicillin-resistant Staphylococcus aureus (MRSA252) (2010), Acta Crystallogr. Sect. F, 66, 506-508.
[Mukherjee 2010b] Mukherjee, S.; Dutta, D.; Saha, B.; Das, A.K. Crystal structure of glyceraldehyde-3-phosphate dehydrogenase 1 from methicillin-resistant Staphylococcus aureus MRSA252 provides novel insights into substrate binding and catalytic mechanism (2010), J. Mol. Biol., 401, 949-968.
[Tien 2012] Tien, Y.C.; Chuankhayan, P.; Huang, Y.C.; Chen, C.D.; Alikhajeh, J.; Chang, S.L.; Chen, C.J. Crystal structures of rice (Oryza sativa) glyceraldehyde-3-phosphate dehydrogenase complexes with NAD and sulfate suggest involvement of Phe37 in NAD binding for catalysis (2012), Plant Mol. Biol., 80, 389-403.
[Bell 2014] Bell, R.A.; Smith, J.C.; Storey, K.B. Purification and properties of glyceraldehyde-3-phosphate dehydrogenase from the skeletal muscle of the hibernating ground squirrel, Ictidomys tridecemlineatus (2014), PeerJ, 2, e634 .
[Piattoni 2017] Piattoni, C.V.; Ferrero, D.M.L.; Dellaferrera, I.; Vegetti, A.; Iglesias, A.A. Cytosolic glyceraldehyde-3-phosphate dehydrogenase is phosphorylated during seed development (2017), Front. Plant Sci., 8, 522 .